Organism: Sus scrofa (Pig)

Member: Galactose mutarotase, gene GALM, UniProt Q9GKX6, EC 5.1.3.3
  beta-D-galactose => alpha-D-galactose [RHEA:28675]
  alpha-D-glucose = beta-D-glucose [RHEA:10264]
  Location: Cytoplasm
  Evidence for the pathway: by similarity
Member: Hexokinase-2, gene HK2, UniProt Q1W674, EC 2.7.1.1
  a D-hexose + ATP => a D-hexose 6-phosphate + ADP + H(+) [RHEA:22740]
  D-fructose + ATP => D-fructose 6-phosphate + ADP + H(+) [RHEA:16125]
  D-glucose + ATP => D-glucose 6-phosphate + ADP + H(+) [RHEA:17825]
  Regulation: Hexokinase activity is specifically inhibited by 2,6-disubstituted glucosamines.
  Location: Mitochondrion outer membrane; Peripheral membrane protein. Cytoplasm, cytosol
  Evidence for the pathway: by similarity

Pathway: hexose metabolism (carbohydrate metabolism) in Sus scrofa (Pig).
